Ryr1: innate immunity interactions
Curated in InnateDB. Organism: Mus musculus.

- Egr2 interacts with Ryr1 (physical association; Ryr1 dna). chromatin immunoprecipitation assay, CD4-positive helper T cell, lymphoid tissue, PMID 23548837